Organism: Homo sapiens
Modification: phosphorylation

Substrates and sites (the sources may list a subunit or partner of the modifying enzyme):
- CAMK2A: Thr286 [Reactome, SIGNOR; PMID 15140879]
- PAK1: Ser57 [SIGNOR; PMID 11864573]; Thr423 [SIGNOR; PMID 11864573]

Enzyme: PPM1F
Protein name: Protein phosphatase 1F